RHEA:79599: norajmaline N-methyltransferase

Enzyme classification: EC 2.1.1.392, norajmaline N-methyltransferase
Equation: norajmaline + S-adenosyl-L-methionine = ajmaline + S-adenosyl-L-homocysteine + H(+)
Left side:
- norajmaline [norajmaline(1+)]: CHEBI:77618; formula C19H25N2O2, charge 1; SMILES CC[C@H]1[C@@H]2C[C@H]3[C@@H]4Nc5ccccc5[C@]45CC([C@H]2[C@H]5O)[NH+]3[C@@H]1O
- S-adenosyl-L-methionine [S-adenosyl-L-methionine zwitterion]: CHEBI:59789; formula C15H23N6O5S, charge 1; SMILES C[S+](CC[C@H]([NH3+])C(=O)[O-])C[C@H]1O[C@@H](n2cnc3c(N)ncnc32)[C@H](O)[C@@H]1O
Right side:
- ajmaline [ajmalinium]: CHEBI:58567; formula C20H27N2O2, charge 1; SMILES CC[C@H]1[C@@H]2C[C@H]3[C@@H]4N(C)c5ccccc5[C@]45C[C@@H](C2[C@H]5O)[NH+]3[C@@H]1O
- S-adenosyl-L-homocysteine [S-adenosyl-L-homocysteine zwitterion]: CHEBI:57856; formula C14H20N6O5S, charge 0; SMILES Nc1ncnc2c1ncn2[C@@H]1O[C@H](CSCC[C@H]([NH3+])C(=O)[O-])[C@@H](O)[C@H]1O
- H(+) [hydron]: CHEBI:15378; formula H, charge 1; SMILES [H+]
Reaction SMILES (left to right): [H][C@@]12C3C[C@]4(C5=C(C=CC=C5)N[C@@]4([H])[C@]4([H])C[C@H]1[C@H](CC)[C@@H](O)[NH+]34)[C@@H]2O.C[S+](CC[C@H]([NH3+])C(=O)[O-])C[C@H]1O[C@@H](N2C=NC3=C2N=CN=C3N)[C@H](O)[C@@H]1O>>[H][C@@]12N(C)C3=C(C=CC=C3)[C@]13C[C@H]1C([C@H]4C[C@]2([H])[NH+]1[C@H](O)[C@H]4CC)[C@H]3O.NC1=NC=NC2=C1N=CN2[C@@H]1O[C@H](CSCC[C@H]([NH3+])C(=O)[O-])[C@@H](O)[C@H]1O.[H+]
Status: approved, chemically balanced.
Cross-references: MetaCyc RXN-8222

Enzymes curated in Swiss-Prot (1 proteins, 1 organisms):
- Rauvolfia serpentina (Serpentine wood) (Ophioxylon serpentinum): NNMT, Norajmaline N-methyltransferase (A0A075D6M1; physiological direction left-to-right; experimental; PMID:27122470, PMID:38212296)

Literature: PMID:27122470
